Candidate Homo sapiens genes, from OCR of the figure and alias matching: CAT, CRAT, GLYAT, SOD1, SOD2, SOD3, CRK, MAPK14, MAPK1, AIMP2, GRAP2, AHSA1, POLDIP2, MAPK11, MAPK12, MAPK13, MAPK8, MAPK9, MAPK10, CASP1, CASP2, CASP4, CASP5, CASP6, CASP8, CASP9, CASP10, CASP12, CASP14, CASP3, CASP7, MMP1, MMP3, MMP9, COL6A1, COL6A2, COL6A3, COL6A5, COL6A6, COL7A1, COL8A1, COL8A2, COL9A1, COL9A2, COL9A3, COL10A1, COL11A1, COL11A2, COL12A1, COL13A1, COL14A1, COL15A1, COL16A1, COL17A1, COL18A1, COL19A1, COL20A1, COL21A1, COL22A1, COL23A1, COL24A1, COL25A1, COL26A1, COL27A1, COL28A1, COL1A1, COL1A2, COL4A1, COL4A2, COL4A3, COL4A4, COL4A5, COL4A6, COL5A1, COL5A2, COL5A3

Caption: UVB-induced ROS production followed by the activation of both JNK and p38 MAPK subfamilies, leading to apoptosis and photoaging on fibroblasts (red arrows). The main DHCA protective effects against UVB on fibroblasts (green arrows).
Paper: Dihydrocaffeic Acid Prevents UVB-Induced Oxidative Stress Leading to the Inhibition of Apoptosis and MMP-1 Expression via p38 Signaling Pathway. Mariana M. Oliveira, et al. Oxid Med Cell Longev. 2019;2019:2419096. PMC6360051, F8
Pathway figure: UVB-induced ROS production followed by the activation of both JNK and p38 MAPK subfamilies, leading to apoptosis and photoaging on fibroblasts (red arrows)
